(S)-Allantoin
KEGG compound C02350
Also called: (S)(+)-Allantoin

[Properties]
Formula: C4H6N4O3
Exact mass: 158.0440
Mol weight: 158.12

[Reactions]
(S)-Allantoin + H2O <=> Allantoate (R02425, EC 3.5.2.5)
(S)-Allantoin <=> (R)(-)-Allantoin (R03925, EC 5.1.99.3)
5-Hydroxyisourate + H+ + H2O <=> (S)-Allantoin + CO2 (R06064)
5-Hydroxy-2-oxo-4-ureido-2,5-dihydro-1H-imidazole-5-carboxylate <=> (S)-Allantoin + CO2 (R06604, EC 4.1.1.97)

[Pathways]
Purine metabolism (map00230)
Metabolic pathways (map01100)
Microbial metabolism in diverse environments (map01120)

[Modules]
Purine degradation, xanthine => urea (M00546)

[Cross-references]
PubChem: 5397
ChEBI: 15678
PDB-CCD: 3AL[PDBj]
NIKKAJI: J732.396D
